Mrpl54 (MGI:MGI:1913297)
GO-CAM causal activity model. Organism: Mus musculus.

Other statements:
- Mrpl54 (located in mitochondrion) [high throughput direct assay: PMID 18614015]